olaquindox
Sus scrofa, Comparative Toxicogenomics Database, MeSH C013168

Effects on cell and tissue processes:
- olaquindox results in decreased aldosterone biosynthetic process (PMID 26802905)
